EC 1.1.1.213: 3alpha-hydroxysteroid 3-dehydrogenase (Re-specific) (BRENDA) (part 1 of 4)
Reaction: a 3alpha-hydroxysteroid + NAD(P)+ = a 3-oxosteroid + NAD(P)H + H+
Class: Oxidoreductases > Acting on the CH-OH group of donors > With NAD+ or NADP+ as acceptor
Synonyms: 17beta-HSD type 5, 17beta-hydroxysteroid dehydrogenase type 5, 3-alpha hydroxysteroid oxidoreductase, 3-alpha-HSO, 3alpha-HSD, 3alpha-HSD type 2, 3alpha-HSD type 3, 3alpha-HSD/CR, 3alpha-HSD3, 3alpha-HSDH, 3alpha-HSOR, 3alpha-hydroxysteroid dehydrogenase, 3alpha-hydroxysteroid dehydrogenase (B-specific), 3alpha-hydroxysteroid dehydrogenase type 2, 3alpha-hydroxysteroid dehydrogenase/carbonyl reductase, 3alpha-hydroxysteroid oxido-reductase, 3alpha-hydroxysteroid oxidoreductase, 3alpha-hydroxysteroid:NAD(P) oxidoreductase, 3alphaHSD, A-specific 3alpha-hydroxysteroid dehydrogenase, AKR1C17, AKR1C2, AKR1C3, AKR1C4, AKR1C9, alpha-HSD/CR, B-specific 3alpha-hydroxysteroid dehydrogenase, bile acid-binding protein, CDD59474, DD2, dihydrodiol dehydrogenase, HSDH, More, NAD+-dependent 3alpha-HSD, NADP(H)-dependent 3alpha-HSD, type 2 3alpha-hydroxysteroid dehydrogenase/type 5 17beta-hydroxysteroid dehydrogenase, type 3 3-alpha-hydroxysteroid dehydrogenase, type 3 3alpha-HSD, type 3 3alpha-hydroxysteroid dehydrogenase, type 5 beta-hydroxysteroid dehydrogenase
KEGG pathways: Microbial metabolism in diverse environments; Primary bile acid biosynthesis; Steroid hormone biosynthesis
MetaCyc pathways: 11-oxyandrogens biosynthesis; allopregnanolone biosynthesis; androgen biosynthesis; backdoor pathway of androgen biosynthesis; bile acid 7alpha-dehydroxylation; bile acid 7beta-dehydroxylation; bile acid biosynthesis, neutral pathway; bile acids 3-O-epimerization; digitoxigenin biosynthesis; iso-bile acids biosynthesis I; iso-bile acids biosynthesis II; testosterone and androsterone degradation to androstendione (aerobic)
BRENDA pathways: androgen and estrogen metabolism; bile acid biosynthesis, neutral pathway

Ohmura, M.; Hara, A.; Nakagawa, M.; Sawada, H. Demonstration of 3alpha(17beta)-hydroxysteroid dehydrogenase distinct from 3alpha-hydroxysteroid dehydrogenase in hamster liver (1990), Biochem. J., 266, 583-589.
Organisms: Mesocricetus auratus
Protein: golden hamster, adult, male
Substrates and products: 3alpha-hydroxy-5alpha-androstan-17-one + NADP+ <=> 5alpha-androstan-3,17-dione + NADPH; 5alpha-androstan-17beta-ol-3-one + NADPH + H+ -> 5alpha-androstan-3alpha,17beta-diol + NADP+; 5alpha-androstan-3alpha-ol-17-one + NADH + H+ -> 5beta-androstan-3alpha,17beta-diol + NAD+; 5alpha-androstane-3alpha,17beta-diol + NADP+ <=> 5alpha-androstane-17beta-ol-3-one + NADPH; 5alpha-pregnan-3alpha,21-diol-20-one + NADP+ <=> 5alpha-pregnan-21-ol-3,20-dione + NADPH; 5beta-androstan-3alpha-ol-17-one + NADP+ -> 5beta-androstan-3,17-dione + NADPH; 5beta-androstane-3alpha,17beta-diol + NADP+ <=> 5beta-androstane-17beta-ol-3-one + NADPH; 5beta-dihydrocortisone + NADPH -> 3alpha,17alpha,21-trihydroxy-5beta-pregnan-11,20-dione + NADP+; 5beta-pregnan-3alpha-ol-20-one + NADP+ <=> 5beta-pregnane-3,20-dione + NADPH; benzenedihydrodiol + NAD(P)+ -> ?; glycochenodeoxycholic acid + NADP+ -> 7alpha-hydroxy-3-oxo-5beta-cholanoyl glycine + NADPH; glycolithocholic acid + NADP+ -> 3-oxo-5beta-cholanoyl glycine + NADPH; lithocholic acid + NADP+ <=> dehydrolithocholic acid + NADPH
Cofactors: NADP+; NADPH
Inhibitors (-): 21-hydroxypregn-4-ene-3,20-dione; 5beta-Pregnan-3beta-ol-20-one; dexamethasone; Dienstrol; Hexestrol; Medroxyprogesterone acetate; p-chloromercuribenzenesulfonate; p-chloromercuribenzoate; stilboestrol
KM: 0.003 mM for NADP+; 0.005 mM for NADPH
kcat: 0.2 s-1 for glycochenodeoxycholic acid; 0.217 s-1 for lithocholic acid; 0.233 s-1 for glycolithocholic acid; 0.233 s-1 for 5alpha-Pregnan-3alpha,21-diol-20-one; 0.35 s-1 for 5alpha-androstan-17beta-ol-3-one; 0.417 s-1 for 5beta-pregnan-3,20-dione; 0.433 s-1 for 5beta-Dihydrocortisone; 0.45 s-1 for 5beta-androstan-3,17-dione; 0.567 s-1 for 5alpha-androstan-3,17-dione; 0.633 s-1 for 5beta-Pregnan-3alpha,21-diol-20-one; 0.733 s-1 for Dehydrolithocholic acid; 0.767 s-1 for 5beta-Pregnan-3alpha-ol-20-one; 0.767 s-1 for 5alpha-pregnan-21-ol-3,20-one; 1.2 s-1 for 5beta-Androstan-3alpha,17beta-diol; 1.33 s-1 for 5beta-Androstan-3alpha-ol-17-one; 1.33 s-1 for 5alpha-androstan-3alpha,17beta-diol; 2.72 s-1 for 5alpha-Androstan-3alpha-ol-17-one
Specific activity: 0.71 µmol/min/mg (NADP+ dependent); 4.2 µmol/min/mg (NAD+ dependent); 6.2 µmol/min/mg (testis); 9.8 µmol/min/mg (kidney); 26.8-375 µmol/min/mg (liver)
Localisation: cytosol
Source tissue: liver
Subunits: monomer (1 * 35000 SDS-PAGE)
Molecular weight: 35000 Da (gel filtration)
Temperature optimum: 25 °C (assay at)
Thermal stability: 45 °C (50% inactivation after 17 min)
Storage: 4°C, 10 mM-Tris/HCl, pH 8.0, 5 mM 2-mercaptoethanol, 0.5 mM EDTA, 20% glycerol
Purification: ammonium sulfate precipitation, Q-Sepharose, Red A, HA-Ultrogel, Sephadex G-100, copurification with NAD+ dependent enzyme

Sawada, H.; Hara, A.; Ohmura, M.; Nakayama, T.; Deyashi, Y. Kinetic and stereochemical characterization of hamster liver 3alpha-hydroxysteroid dehydrogenase and 3alpha(17beta)-hydroxysteroid dehydrogenase (1991), J. Biochem., 109, 770-775.
Organisms: Mesocricetus auratus
Reaction and mechanism: a 3alpha-hydroxysteroid + NAD(P)+ = a 3-oxosteroid + NAD(P)H + H+ (bi bi mechanism, NADP+ binds to the free enzyme before the hydroxysteroid substrate, the ketosteroid product leaves first, followed by NADPH)
Substrates and products: 3alpha-hydroxy-5alpha-androstan-17-one + NADP+ <=> 5alpha-androstan-3,17-dione + NADPH
Cofactors: NADP+ (A-specific); NADPH (pro-R-hydrogen atom is transferred to the carbonyl substrate, A-specific)
Inhibitors (-): Cibacron blue (nucleotide analog, competitive with respect to NADP+, noncompetitive to androsterone); Hexestrol (hydroxysteroid analog, uncompetitive versus NADP+, competitive versus androsterone)
Ki: 0.00001 mM for Cibacron blue (slope effect, 0.025 mM androsterone, varying NADP+ concentrations); 0.0002 mM for Cibacron blue (slope effect, 0.25 mM NADP+, varying androsterone concentrations); 0.0005 mM for Cibacron blue (intercept effect, 0.25 mM NADP+, varying androsterone concentrations); 0.0029 mM for Hexestrol (slope effect, 0.25 mM NADP+, varying androsterone concentrations); 0.0031 mM for Hexestrol (intercept effect, 0.025 mM androsterone, varying NADP+ concentrations)
KM: 0.00008 mM for 5alpha-androstane-3,17-dione; 0.00016 mM for NADPH; 0.0026 mM for NADP+; 0.0094 mM for 3alpha-hydroxy-5alpha-androstan-17-one
Localisation: cytosol
Source tissue: liver
Temperature optimum: 25 °C (assay at)
Thermal stability: 45 °C (inactivated in absence of ligand, protected only by the addition of NADP+)

Askonas, L.J.; Ricigliano, J.W.; Penning, T.M. The kinetic mechanism catalysed by homogeneous rat liver 3alpha-hydroxysteroid dehydrogenase. Evidence for binary and ternary dead-end complexes containing non-steroidal anti-inflammatory drugs (1991), Biochem. J., 278, 835-841.
Organisms: Rattus norvegicus
Reaction and mechanism: a 3alpha-hydroxysteroid + NAD(P)+ = a 3-oxosteroid + NAD(P)H + H+ (binding and release or pyridine is rate-limiting); a 3alpha-hydroxysteroid + NAD(P)+ = a 3-oxosteroid + NAD(P)H + H+ (bi bi mechanism, pyridine nucleotide binds first and leaves last)
Substrates and products: 17beta-hydroxy-5alpha-androstan-3-one + NADPH <=> 3alpha,17beta-dihydroxy-5alpha-androstan + NADP+; 3alpha-hydroxy-5alpha-androstan-17-one + NAD+ <=> 5alpha-androstan-3,17-dione + NADH
Cofactors: NAD+ (A-specific); NADH (A-specific, hydride transfer occurs from the 4-pro-R-position of the cofactor to the C-3 position of the steroid)
Inhibitors (-): indomethacin (non-steroidal anti-inflamatory drug, uncompetitive against NAD+, competitive against androsterone); non-steroidal anti-inflamatory drug
Ki: 0.00057 mM for indomethacin
KM: 0.0017 mM for 5alpha-androstan-3,17-dione; 0.033 mM for NADH; 0.047 mM for 3alpha-hydroxy-5alpha-androstan-17-one; 0.76 mM for NAD+
Specific activity: 1.93 µmol/min/mg
Localisation: cytosol
Source tissue: liver
Temperature optimum: 25 °C (assay at)
Purification: CaCl2 and ammonium sulfate fractionation, DEAE-cellulose- and hydroxyapatite chromatography, chromatofocusing, Sephadex G-100

Penning, T.M.; Sharp, R.B Prostaglandin dehydrogenase activity of purified rat liver 3alpha-hydroxysteroid dehydrogenase (1987), Biochem. Biophys. Res. Commun., 148, 646-652.
Organisms: Rattus norvegicus
Substrates and products: oxidation of 3alpha-hydroxysteroids, secondary alcohols and trans-dihydrodiol proximate carcinogens derived from polycyclic aromatic hydrocarbons, reduction of quinones, aromatic aldehydes and ketones, 9-, 11-, and 15-hydroxyprostaglandin dehydrogenase activity of enzyme; prostaglandin + NADP+ -> ? + NADPH (types A1, A2, B1, B2, D2, E1, E2, F1, F2alpha and 15-keto-prostaglandinE2 and F2alpha); prostaglandin-F2alpha + NADP+ -> prostaglandin F2 + prostaglandin B2 + NADPH
Cofactors: NADP+
Inhibitors (-): arachidonic acid; indomethacin; non-steroidal anti-inflamatory drug; Prostaglandin (A2alpha); prostaglandin A2alpha
Ki: 0.001 mM for indomethacin; 0.003 mM for prostaglandin A2alpha; 0.006 mM for arachidonic acid
KM: 0.0001 mM for Prostaglandin
Specific activity: 0.0005-0.0053 µmol/min/mg (for prostaglandins A1, A2, B1, B2, D2, E1, E2, F1, F2alpha at concentrations of 0.06 mM); 0.0007-0.0012 µmol/min/mg (for 15-keto-prostaglandins E2 and F2alpha at concentrations of 0.06 mM); 2 µmol/min/mg (for androsterone)
Localisation: cytosol
Source tissue: liver
Subunits: monomer
Molecular weight: 34000 Da
Temperature optimum: 25 °C (assay at)
Purification: CaCl2 and ammonium sulfate fractionation, DEAE-cellulose- and hydroxyapatite chromatography, chromatofocusing, Sephadex G-100

Pawlowski, J.E.; Huizinga, M.; Penning, T.M. Cloning and sequencing of the cDNA for rat liver 3alpha-hydroxysteroid/dihydrodiol dehydrogenase (1991), J. Biol. Chem., 266, 8820-8825.
Organisms: Rattus norvegicus, Rattus norvegicus Sprangue-Dawley
Protein: Sprangue-Dawley [Rattus norvegicus, Rattus norvegicus Sprangue-Dawley]
Reaction and mechanism: a 3alpha-hydroxysteroid + NAD(P)+ = a 3-oxosteroid + NAD(P)H + H+ (bi bi mechanism, pyridine nucleotide binds before substrate) [Rattus norvegicus]
Natural substrates and products: 17beta-hydroxy-5alpha-androstan-3-one + NAD(P)H + H+ -> 3alpha,17beta-dihydroxy-5alpha-androstan + NAD(P)+ (termination of androgen action) [Rattus norvegicus, Rattus norvegicus Sprangue-Dawley]; involved in biosynthesis of bile acids [Rattus norvegicus, Rattus norvegicus Sprangue-Dawley]
Substrates and products: metabolizes androgens and glucocorticoids, function as a dihydrodiol dehydrogenase as well as 9-, 11-, and 15-hydroxyprostaglandin dehydrogenase, enzyme catalyzes both oxidation and reduction reaction at physiological pH and is able to reduce aromatic ketones [Rattus norvegicus, Rattus norvegicus Sprangue-Dawley]
Cofactors: dual pyridine nucleotide specificity, cofactor binding-site is located at the NH2 terminus [Rattus norvegicus]
Localisation: cytosol [Rattus norvegicus]
Source tissue: liver [Rattus norvegicus]; indomethacin-sensitive 3alpha-hydroxysteroid dehydrogenase widely distributed in prostate, spleen, heart, testis, small intestine, stomach, lung and brain [Rattus norvegicus]
Subunits: monomer (1 * 34000 SDS-PAGE) [Rattus norvegicus]
Molecular weight: 34000 Da (1 * 34000 SDS-PAGE) [Rattus norvegicus]; 37030 Da (predicted molecular weight from the cDNA) [Rattus norvegicus]
Cloning: plasmid DNA containing cDNA is transformed in Escherichia coli HB101, cDNA is used for sequencing [Rattus norvegicus]

Penning, T.M.; Mukharji, I.; Barrows, S.; Talalay, P. Purification and properties of a 3alpha-hydroxysteroid dehydrogenase of rat liver cytosol and its inhibition by anti-inflammatory drugs (1984), Biochem. J., 222, 601-611.
Organisms: Rattus norvegicus, Rattus norvegicus Sprangue-Dawley
Protein: male, adult; Sprangue-Dawley [Rattus norvegicus]; Sprangue-Dawley [Rattus norvegicus Sprangue-Dawley]
Natural substrates and products: 17beta-hydroxy-5alpha-androstan-3-one + NAD(P)H + H+ -> 3alpha,17beta-dihydroxy-5alpha-androstan + NAD(P)+ (conversion in animal tissues) [Rattus norvegicus]; 5beta-pregnane-17alpha,20beta,21-triol-3,11-dione + NAD(P)H -> 5beta-pregnane-3alpha,17alpha,20beta,21-tetraol-11-one + NAD(P)+ (hepatic reduction in animal tissues) [Rattus norvegicus]
Substrates and products: 1-acenaphthenol + NAD(P)+ -> 1-acenaphthenone + NAD(P)H + H+ (pH 9.0) [Rattus norvegicus, Rattus norvegicus Sprangue-Dawley]; 3alpha-hydroxy-5alpha-androstan-17-one + NAD+ -> 5alpha-androstan-3,17-dione + NADH (pH 9.0) [Rattus norvegicus, Rattus norvegicus Sprangue-Dawley]; 4-nitroacetophenone + NAD(P)H -> 1-(4-nitrophenyl)ethanol + NAD(P)+ (pH 6.0) [Rattus norvegicus]; 4-nitrobenzaldehyde + NAD(P)H -> (4-nitrophenyl)methanol + NAD(P)+ (pH 6.0) [Rattus norvegicus]; 5alpha-androstan-3,17-dione + NAD(P)H <=> 3alpha-hydroxy-5alpha-androstan-17-one + NAD(P)+ (pH 6.0 for reduction, pH 7.0 and 9.0 for androsterone oxidation) [Rattus norvegicus, Rattus norvegicus Sprangue-Dawley]; 9,10-phenanthrenequinone + NAD(P)H -> ? + NAD(P)+ (pH 6.0) [Rattus norvegicus]; benzenedihydrodiol + NAD(P)+ -> ? (pH 9.0) [Rattus norvegicus, Rattus norvegicus Sprangue-Dawley]; the enzyme displays a distinct preference for the reduction of quinones, e.g. 9,10-phenanthrenequinone, and 3-oxo steroids, e.g. androstane, pregnane and cholane, over aromatic aldehydes and ketones, whereas 3alpha-hydroxy steroids are overwhelmingly more efficiently oxidized than are 1-acenaphthenol or benzenedihydrodiol. Ethanol and 3beta-hydroxy steroids no substrates [Rattus norvegicus, Rattus norvegicus Sprangue-Dawley]
Cofactors: for a number of substrates the reactions are more efficient in the presence of NADPH and NADP+ [Rattus norvegicus]; NAD+ [Rattus norvegicus]; NADH [Rattus norvegicus]; NADP+ [Rattus norvegicus]; NADPH [Rattus norvegicus]
Inhibitors (-): 6alpha-Methylprednisolone [Rattus norvegicus]; acetaminophen (non-competitive, only androsterone oxidation, pH 7.0) [Rattus norvegicus]; arachidonic acid [Rattus norvegicus]; aspirin (salicylate, non-competitive, only androsterone oxidation, pH 7.0) [Rattus norvegicus]; Betamethasone (non-competitive) [Rattus norvegicus]; cortisol (competitive) [Rattus norvegicus]; cortisone (competitive) [Rattus norvegicus]; dexamethasone (non-competitive) [Rattus norvegicus]; Ibuprofen (competitive) [Rattus norvegicus]; indomethacin (competitive, IC50 for reduction of 9,10-phenanthrenequinone is 0.000735 mM and of androsterone 0.00333 mM) [Rattus norvegicus]; Meclofenamic acid (competitive) [Rattus norvegicus]; not inhibited by dicoumarol, disulfiram and barbiturates. Inhibitory potency of non-steroidal anti-inflamatory drugs and salicylates falls sharply as the pH is increased from 6 to 9 [Rattus norvegicus]; non-steroidal anti-inflamatory drug (competitive) [Rattus norvegicus]; Oxyphenybutazone (competitive) [Rattus norvegicus]; Prednisolone (competitive) [Rattus norvegicus]; Prednisone (competitive) [Rattus norvegicus]; Prostaglandin (A1, B1, E1, F1, F1alpha, A2, B2, E2 and F2alpha, inhibit 9,10-phenanthrenequinone reduction and androsterone oxidation, the order of inhibitory potency is related to their lipophilicity) [Rattus norvegicus]; prostaglandin A1 [Rattus norvegicus]; Prostaglandin B1 [Rattus norvegicus]; prostaglandin E1 [Rattus norvegicus]; prostaglandin F1alpha [Rattus norvegicus]; pyrazole (10% at 0.4 mM) [Rattus norvegicus]; salicylate (non-competitive) [Rattus norvegicus]; Tolmetin (competitive, only androsterone oxidation, pH 7.0) [Rattus norvegicus]; Zomepirac (competitive, only androsterone oxidation, pH 7.0) [Rattus norvegicus]
Ki: more Ki values given for different inhibitors of androsterone oxidation, 9,10-phenanthrenequinone- and 5alpha-androstane-3,17-dione reduction [Rattus norvegicus]; 0.0002 mM for indomethacin (competitive, for 9,10-phenanthrenequinone and 5alpha-androstane-3,17-dione reduction at pH 6.0) [Rattus norvegicus]; 0.0008 mM for Prostaglandin B1 (androsterone oxidation) [Rattus norvegicus]; 0.000835 mM for indomethacin (competitive for androstene oxidation at pH 7.0. IC50 is 0.003 mM at H 7.0, 0.045 at pH 9.0) [Rattus norvegicus]; 0.0031 mM for prostaglandin A1 (androsterone oxidation) [Rattus norvegicus]; 0.0045 mM for Betamethasone (androsterone oxidation) [Rattus norvegicus]; 0.006 mM for arachidonic acid (androsterone oxidation) [Rattus norvegicus]; 0.0075 mM for prostaglandin E1 (androsterone oxidation) [Rattus norvegicus]; 0.0075 mM for 6alpha-Methylprednisolone (androsterone oxidation) [Rattus norvegicus]; 0.01 mM for dexamethasone (androsterone oxidation) [Rattus norvegicus]; 0.012 mM for prostaglandin F1alpha (androsterone oxidation) [Rattus norvegicus]; 0.0175 mM for Prednisolone (androsterone oxidation) [Rattus norvegicus]; 0.0175 mM for Prednisone (androsterone oxidation) [Rattus norvegicus]; 0.115-0.75 mM for salicylate [Rattus norvegicus]; 0.19 mM for cortisol (androsterone oxidation) [Rattus norvegicus]; 0.285 mM for cortisone (androsterone oxidation) [Rattus norvegicus]; 0.65 mM for aspirin (for androsterone oxidation) [Rattus norvegicus]
IC50: 0.000735 mM for indomethacin (competitive, IC50 for reduction of 9,10-phenanthrenequinone by NADPH at pH6.0 is 0.000735 mM) [Rattus norvegicus]; 0.00333 mM for indomethacin (competitive, IC50 for oxidation of androsterone by NAD+ at pH 7.0 0.00333 mM) [Rattus norvegicus]
Specific activity: 0.008-4 µmol/min/mg (determined for several substrates,with best activities for 9,10-phenanthrenequinone, 4-nitrobezaldehyde and androsterone) [Rattus norvegicus]; 3.19 µmol/min/mg [Rattus norvegicus]
Localisation: cytosol [Rattus norvegicus]
Source tissue: liver [Rattus norvegicus]
Subunits: monomer (1 * 34000 SDS-PAGE) [Rattus norvegicus]; monomer (1 * 33000 gel filtration) [Rattus norvegicus]
Molecular weight: 33000 Da (1 * 33000 gel filtration) [Rattus norvegicus]; 34000 Da (1 * 34000 SDS-PAGE) [Rattus norvegicus]
Temperature optimum: 25 °C (assay at) [Rattus norvegicus]
Storage: -80°C, 20 mM potassium phosphate buffer, pH 7.0, 1 mM EDTA, 1 mM DTT, 30% glycerol [Rattus norvegicus]
Purification: CaCl2 and ammonium sulfate fractionation, DEAE-cellulose- and hydroxyapatite chromatography, chromatofocusing, Sephadex G-100 [Rattus norvegicus]

Tomkins, G.M. A mammalian 3alpha-hydroxysteroid dehydrogenase (1956), J. Biol. Chem., 218, 437-447.
Organisms: Rattus norvegicus
Substrates and products: 5beta-pregnane-17alpha,20beta,21-triol-3,11-dione + NAD(P)H <=> 5beta-pregnane-3alpha,17alpha,20beta,21-tetraol-11-one + NAD(P)+; androstan-17beta-ol-3-one + NADH -> androstan-3alpha,17beta-diol + NAD+; androstan-3,17-dione + NADH -> androstan-3alpha-ol-17-one + NAD+; etiocholane-3,17-dione + NADH -> etiocholan-3alpha-ol-17-one + NAD+; pregnane-11beta,17alpha,21-triol-3,20-dione + NADH -> pregnane-3alpha,11beta,17alpha,21-tetrol-20-one + NAD+
Cofactors: NAD+; NADH; NADP+; NADPH
Inhibitors (-): Cu2+ (100% inhibition at 0.1 mM); iodoacetate (50% inhibition at 0.1 mM); p-chloromercuribenzoate (non-competitive with respect to dihydrocortisone 46-100% inhibition at 0.01 mM, preincubation with NADH lowers the inhibitory effect)
KM: 0.01 mM for 5beta-pregnane-17alpha,20beta,21-triol-3,11-dione; 0.015 mM for NADH; 0.04 mM for NAD+; 0.04 mM for NADP+
Source tissue: liver (also present in kidney and testis); low activities found in dog and rabbit liver, no significant activities are detected in extracts of beef, hog, guinea pig, mouse and human liver
Storage: -10°C, 3 weeks, activity declines about 50%; -10°C, most purified preparation, 5 days, loses between 80% and 100% of activity; 3°C, first ammonium sulfate fraction, stable at least 3 weeks; 3°C, most purified preparation, 5 days, loses 50% of activity
Purification: ammonium sulfate precipitation, Ca2(PO4)2 gel extraction, ethanol precipitation

Ricigliano, J.W.; Penning, T.M. Evidence that enzyme-generated aromatic Michael acceptors covalently modify the nucleotide-binding site of 3alpha-hydroxysteroid dehydrogenase (1990), Biochem. J., 269, 749-755.
Organisms: Rattus norvegicus, Rattus norvegicus Sprangue-Dawley
Protein: male; Sprangue-Dawley [Rattus norvegicus]; Sprangue-Dawley [Rattus norvegicus Sprangue-Dawley]
Reaction and mechanism: a 3alpha-hydroxysteroid + NAD(P)+ = a 3-oxosteroid + NAD(P)H + H+ (ordered and sequential mechanism, nucleotide binds first and leaves last) [Rattus norvegicus]
Substrates and products: 1-(4'nitrophenyl)prop-2-en-1-ol + NAD+ -> 1-(4'nitrophenyl)prop-2-en-1-one + NADH [Rattus norvegicus, Rattus norvegicus Sprangue-Dawley]; 1-(4'nitrophenyl)prop-2-yn-1-ol + NAD+ -> 1-(4'nitrophenyl)prop-2-yn-1-one + NADH [Rattus norvegicus, Rattus norvegicus Sprangue-Dawley]
Cofactors: NAD+ [Rattus norvegicus]; NADP+ [Rattus norvegicus]
Inhibitors (-): 1-(4'nitrophenyl)prop-2-en-1-ol (inactivation dependent on NAD+ concentration, optimal at 0.5-1.0 mM NAD+, 2-mercaptoethanol prvides a concentration-dependent protection) [Rattus norvegicus]; 1-(4'nitrophenyl)prop-2-en-1-one (inactivation can be retarded markedly in a concentration-dependent manner by both NADH and NADPH. Competitive inhibitor of NAD+ binding, measured for androsterone oxidation) [Rattus norvegicus]; 1-(4'nitrophenyl)prop-2-yn-1-one (competitive inhibitor of NAD+ binding, measured for androsterone oxidation) [Rattus norvegicus]; 17beta-bromoacetoxy-5alpha-dihydrotestosterone (inactivation by modification of steroid-binding site) [Rattus norvegicus]; testosterone (competitive inhibitor of androsterone binding) [Rattus norvegicus]
Source tissue: liver [Rattus norvegicus]
Temperature optimum: 25 °C (assay at) [Rattus norvegicus]
Storage: -80°C, 20 mM potassium phosphate buffer, pH 7.0, 1 mM EDTA, 1 mM DTT, 30% glycerol [Rattus norvegicus]
Purification: CaCl2 and ammonium sulfate fractionation, DEAE-cellulose- and hydroxyapatite chromatography, chromatofocusing, Sephadex G-100 [Rattus norvegicus]

Mallonee, D.H.; Lijewski, M.A.; Hylemon, P.B. Expression in Escherichia coli and characterization of a bile acid-inducible 3alpha-hydroxysteroid dehydrogenase from Eubacterium sp. strain VPI 12708 (1995), Curr. Microbiol., 30, 259-263.
Organisms: Eubacterium sp., Eubacterium sp. VPI 12708
Reaction and mechanism: a 3alpha-hydroxysteroid + NAD(P)+ = a 3-oxosteroid + NAD(P)H + H+ (short-chain alcohol/polyol dehydrogenase family) [Eubacterium sp.]
Substrates and products: cholic acid + NAD(P)+ -> 3-oxocholate + NAD(P)H (product: very little activity) [Eubacterium sp., Eubacterium sp. VPI 12708]; choloyl-CoA + NAD(P)+ <=> 3-oxocholoyl-CoA + NAD(P)H + H+ [Eubacterium sp., Eubacterium sp. VPI 12708]; deoxycholoyl-CoA + NAD(P)+ -> 3-oxodeoxycholoyl-CoA + NAD(P)H + H+ (75% activity compared with cholyl-CoA) [Eubacterium sp., Eubacterium sp. VPI 12708]; no activity with cholate, chenodeoxycholate, deoxycholate, glycocholate, taurocholate, ursodeoxycholate and bile acid [Eubacterium sp., Eubacterium sp. VPI 12708]
Activators (+): bile acid-incucible baiA gene family [Eubacterium sp.]
Variants: potential CoA binding sites spanning residues 182 to 193. N-terminal region is thought to contain the NAD(P)+ binding site, the middle and C-terminal regions the active site of the enzyme [Eubacterium sp.]
Subunits: tetramer [Eubacterium sp.]
Molecular weight: 27000 Da (PAGE, western blot) [Eubacterium sp.]
Cloning: overexpressed in Escherichia coli HMS174(DE3) [Eubacterium sp.]
Purification: Centriprep-10 concentration, DEAE-HPLC [Eubacterium sp.]

Span, P.N.; Sweep, C.G.J.; Benraad, T.J.; Smals, A.G.H. 3alpha-Hydroxysteroid oxidoreductase activities in dihydrotestosterone degradation and back-formation in rat prostate and epididymis (1996), J. Steroid Biochem. Mol. Biol., 58, 319-324.
Organisms: Rattus norvegicus
Protein: Wistar, 7-13 weeks old
Substrates and products: 17beta-hydroxy-5alpha-androstan-3-one + NAD(P)H <=> 5alpha-androstane-3alpha,17beta-diol + NAD(P)+ (the rate of dihydrotestosterone reduction over back-conversion is 2.4 and 5.9 for prostate and epididymis, respectively)
Cofactors: NAD+ (higher activity); NADH (higher activity); NADP+ (lower activity); NADPH (lower activity)
KM: 0.505 mM for 17beta-hydroxy-5alpha-androstan-3-one (NAD(H), prostate); 0.614 mM for 17beta-hydroxy-5alpha-androstan-3-one (NADP(H), prostate); 0.645 mM for 17beta-hydroxy-5alpha-androstan-3-one (NADP(H), epididymis); 0.726 mM for 17beta-hydroxy-5alpha-androstan-3-one (NAD(H), epididymis); 0.781 mM for 5alpha-androstane-3alpha,17beta-diol (NAD(H), prostate); 1.09 mM for 5alpha-androstane-3alpha,17beta-diol (NADP(H), prostate); 3.042 mM for 5alpha-androstane-3alpha,17beta-diol (NAD(H), epididymis); 7.331 mM for 5alpha-androstane-3alpha,17beta-diol (NADP(H), epididymis)
Localisation: cytoplasm; nucleus
Source tissue: epididymis; prostate gland
Temperature optimum: 37 °C (assay at)

Jez, J.M.; Schlegel, B.P.; Penning, T.M. Characterization of the substrate binding site in rat liver 3alpha-hydroxysteroid/dihydrodiol dehydrogenase. The roles of tryptophans in ligand binding and protein fluorescence (1996), J. Biol. Chem., 271, 30190-30198.
Organisms: Rattus norvegicus
Reaction and mechanism: a 3alpha-hydroxysteroid + NAD(P)+ = a 3-oxosteroid + NAD(P)H + H+ (aldoketoreductase superfamily); a 3alpha-hydroxysteroid + NAD(P)+ = a 3-oxosteroid + NAD(P)H + H+ (bi bi mechanism, pyridine nucleotide binds before substrate)
Natural substrates and products: 17beta-hydroxy-5alpha-androstan-3-one + NAD(P)H + H+ -> 3alpha,17beta-dihydroxy-5alpha-androstan + NAD(P)+; inactivating circulating androgens, progestins and glucocorticoids. Regulation of hormone levels in endocrine target tissues and in carcinogen actibation
Substrates and products: 2-decalone + NADH -> ? + NAD+ (pH 6.0); 3alpha-hydroxy-5alpha-androstan-17-one + NAD+ <=> 5alpha-androstan-3,17-dione + NADH; 4-nitrobenzaldehyde + NAD(P)H -> (4-nitrophenyl)methanol + NAD(P)+ (pH 6.0); 4-nitrobenzaldehyde + NAD(P)H -> (4-nitrophenyl)methanol + NAD(P)+ (NADH as cofactor); 9,10-phenanthrenequinone + NAD(P)H -> ? + NAD(P)+ (NADPH); 9,10-phenanthrenequinone + NAD(P)H -> ? + NAD(P)+ (pH 6.0)
Cofactors: 4-pro-R-hydride transfer of the nicotinamide cofactor; NAD+; NADH; NADPH
Inhibitors (-): (E/Z)-sulfindac (wild-type, W86Y and W227Y); 1,10-phenanthroline (wild-type, W86Y and W227Y); 1,7-phenanthroline (wild-type, W86Y and W227Y); Flufenamic acid (wild-type, W86Y and W227Y); Hexestrol; indomethacin (wild-type, W86Y and W227Y); Meclofenamic acid (wild-type, W86Y and W227Y); Mefenamic acid (wild-type, W86Y and W227Y); non-steroidal anti-inflamatory drug; ponalrestat (wild-type, W86Y and W227Y, weak inhibitor); zopolrestat (wild-type, W86Y and W227Y, weak inhibitor)
KM: 0.00122-0.0051 mM for 9,10-phenanthrenequinone; 0.042-0.408 mM for 3alpha-hydroxy-5alpha-androstan-17-one; 0.163-0.211 mM for 4-nitrobenzaldehyde; 3.54-33.7 mM for 2-decalone
kcat: 1.17-3.93 s-1 for 9,10-phenanthrenequinone
Specific activity: 0.059 µmol/min/mg (W86Y mutant); 0.08 µmol/min/mg (W227Y mutant); 0.674 µmol/min/mg (W148Y mutant); 1.5 µmol/min/mg (native enzyme)
Source tissue: liver
Variants: W148Y (site-directed mutagenesis, kinetically similar to wild type enzyme, no function in ligand binding); W227Y (site-directed mutagenesis, important role in binding steroid hormones, but not small substrates or inhibitors, interacts with the C and/or D-rings of steroid ligand); W86Y (site-directed mutagenesis, important in binding steroids and non-steroidal anti-inflamatory drugs, region in which it resides is part of the substrate/inhibitor binding pocket, near the A-, and B-rings of bound steroid)
Subunits: (alpha/beta)8-barrel fold
Storage: -70°C, 20 mM potassium phosphate buffer, pH 7.0, 1 mM EDTA, 1 mM beta-mercaptoethanol, 30% glycerol
Cloning: wild-type enzyme and mutants are overexpressed in Escherichia coli DH5alpha
Purification: anion exchange and Blue Sepharose column

Penning, T.M.; Bennett, M.J.; Smith-Hoog, S.; Schlegel, B.P.; Jez, J.M.; Lewis, M. Structure and function of 3alpha-hydroxysteroid dehydrogenase (1997), Steroids, 62, 101-111.
Organisms: Rattus norvegicus
Reaction and mechanism: a 3alpha-hydroxysteroid + NAD(P)+ = a 3-oxosteroid + NAD(P)H + H+ (aldoketoreductase superfamily); a 3alpha-hydroxysteroid + NAD(P)+ = a 3-oxosteroid + NAD(P)H + H+ (bi bi mechanism, pyridine nucleotide binds first and leaves last)
Natural substrates and products: 17beta-hydroxy-5alpha-androstan-3-one + NAD(P)H + H+ <=> 3alpha,17beta-dihydroxy-5alpha-androstan + NAD(P)+ (regulation of the amount of androgen in prostate, high levels of substrate are required for normal and abnormal growth of prostate); 5alpha-pregnan-3,20-dione + NAD(P)H + H+ <=> 5alpha-pregnan-3alpha-ol-20-one + NAD(P)+ (regulation of the amount of allosteric agonists that can bind to the GABA receptor in brain)
Substrates and products: 3alpha-hydroxy-5alpha-androstan-17-one + NAD+ <=> 5alpha-androstan-3,17-dione + NADH
Cofactors: 4-pro-(R) hydrogen is transferred from the A-face of the cofactor to the B-face of the steroid; NAD+; NADH; NADP+; NADPH (preferred)
Metals and ions: non-metallo enzyme
Inhibitors (-): acetylenic ketones (inactivation by forming Michael adducts with enzyme nucleophiles); cacodylate; citrate; D-glucose 6-phosphate; zopolrestat
KM: 0.0012 mM for 17beta-hydroxy-5alpha-androstan-3-one (cloned human liver enzyme type I); 0.0041 mM for 5alpha-androstan-3,17-dione (recombinant wild type enzyme); 0.0042 mM for 5alpha-androstan-3,17-dione (Y205F); 0.0192 mM for 17beta-hydroxy-5alpha-androstan-3-one (cloned human liver enzyme type II); 0.027 mM for NADH (recombinant wild type enzyme); 0.029 mM for 3alpha-hydroxy-5alpha-androstan-17-one (Y205F); 0.03 mM for NADH (Y205F); 0.042-0.408 mM for 3alpha-hydroxy-5alpha-androstan-17-one; 0.046 mM for 3alpha-hydroxy-5alpha-androstan-17-one (recombinant wild type enzyme); 0.83 mM for NAD+ (Y205F); 0.94 mM for NAD+ (recombinant wild type enzyme)
kcat: 0.267 s-1 for 5alpha-androstan-3,17-dione (Y205F); 0.283 s-1 for NADH (recombinant wild type enzyme); 0.283 s-1 for 5alpha-androstan-3,17-dione (recombinant wild type enzyme); 0.367 s-1 for NADH (Y205F); 1.13 s-1 for 3alpha-hydroxy-5alpha-androstan-17-one (Y205F); 1.13 s-1 for NAD+ (recombinant wild type enzyme); 1.25 s-1 for 3alpha-hydroxy-5alpha-androstan-17-one (recombinant wild type enzyme); 1.43 s-1 for NAD+ (Y205F)
Specific activity: enzyme contains conserved catalytic tetrad of Asp50, Tyr55, Lys84 and His117
Localisation: cytosol
Source tissue: liver
Variants: C217A (resistant to inactivation by secosteroids, therefore Cys217 is the point of covalent attachment of acetylenic ketones); D50E (1/30th catalytic efficiency of wild type, unlikely to be the general amino acid for catalysis); D50N (1/30th catalytic efficiency of wild type, unlikely to be the general amino acid for catalysis); H117A (1/500th catalytic efficiency of wild type, unlikely to be the general amino acid for catalysis); K84M (inactive, unable to bind steroids); K84R (inactive, unable to bind steroids); positions of Tyr/Lys pair are conserved across the aldo-keto reductase and short-chain dehydrogenase/reductase family. Tyr retains ability to form ternary complex and acts as general acid; W148Y (can catalyse steroid oxidoreduction similar to wild type, plays no role in steroid binding or catalysis); W227Y (mainly influenced in steroid binding); W86Y (plays role in cofactor and steroid binding); Y205F (kinetically indistinguishable from the wild type, no general amino acid for catalysis in 3alpha-hydroxysteroid dehydrogenase); Y55F (inactive, unable to perform steroid oxidoreduction, strongest candidate for the general amino acid); Y55S (inactive, strongest candidate for the general amino acid)
Subunits: monomer (1 * 37029); (alpha/beta)8-barrel fold
Molecular weight: 37029 Da (1 * 37029)
Crystal structure: vapor diffusion techniques using ammonium sulfate as precipitant
Cloning: full-length cDNA gene is expressed in Escherichia coli DH5alpha